NR0B2: innate immunity interactions
Curated in InnateDB. Organism: Homo sapiens.

- NR0B2 interacts with ABCB11 (physical association; ABCB11 dna). chromatin immunoprecipitation assay, epithelial cell, hepatoma cell line, PMID 25675114
- NR0B2 interacts with Rela (physical association). anti bait coimmunoprecipitation, macrophage, ascites, PMID 21725320
- NR0B2 interacts with Traf6 (physical association). anti tag coimmunoprecipitation, epithelial cell, embryonic kidney cell line, PMID 21725320
- NR0B2 interacts with USF1 (physical association). chromatin immunoprecipitation assay, monocyte, peripheral blood, PMID 21725320